Ornithine Transcarbamylase Deficiency (OTC Deficiency)
Source: PathBank, through Pathway Commons. Organism: Homo sapiens.
Genes (14): ARG1, ASL, ASS1, CPS1, GLS2, GLUD1, GOT2, GPT, GPT2, OTC, SLC1A4, SLC1A5, SLC25A12, SLC25A15
Small molecules (23): (N(omega)-L-arginino)succinic acid; 2-oxoglutaric acid; ADP; ATP; L-alanine; L-arginine; L-aspartic acid; L-citrulline; L-glutamic acid; L-glutamine; L-ornithine; NAD(+); NADH; adenosine 5'-monophosphate; ammonia; carbamoyl phosphate; carbon dioxide; fumaric acid; oxaloacetic acid; phosphoric acid; pyruvic acid; urea; water
Pathway Commons derived these pairs by rule from the database's reactions. Any PMIDs belong to those reactions, and may not test the pair.

Relations between its molecules:
ARG1 catalyses a step that precedes the step catalysed by SLC25A15 [PMID 1008818, 2241902, 2515788, 7649538, 10369256, 12807890 and 3 more].
ASL catalyses a step that precedes the step catalysed by ARG1 [PMID 1008818, 2241902, 2263616, 2515788, 3463959, 6784763 and 5 more].
ASS1 catalyses a step that precedes the step catalysed by ASL [PMID 518841, 2263616, 6766737, 6784763, 9256435, 17496144 and 3 more].
CPS1 catalyses a step that precedes the step catalysed by OTC [PMID 893420, 3782067, 6249820, 6372096, 7248316, 10347186 and 3 more].
GLS2 catalyses a step that precedes the step catalysed by CPS1 [PMID 3214421, 6249820, 10620514, 11015561]; GLUD1 [PMID 429360, 3214421, 10620514, 11015561, 11903050, 12054821]; GOT2 [PMID 3214421, 4052435, 10620514, 11015561, 26902786, 31422819]; GPT2 [PMID 11863375, 17267261]; GPT [PMID 1931970, 17267261].
GLUD1 catalyses a step that precedes the step catalysed by CPS1, GPT, GPT2; GOT2 [PMID 429360, 4052435, 11903050, 12054821, 26902786, 31422819].
GOT2 catalyses a step that precedes the step catalysed by ASS1; GLUD1 [PMID 429360, 4052435, 11903050, 12054821, 26902786, 31422819]; GPT2 [PMID 4052435, 11863375, 17442055, 19360321, 21998747, 26902786 and 1 more]; GPT [PMID 1931970, 17442055, 21998747]; SLC25A12 [PMID 754189, 1973834, 3346220, 4052435, 6930651, 10369257 and 14 more].
GPT catalyses a step that precedes the step catalysed by GLUD1; GOT2 [PMID 1931970, 17442055, 21998747]; SLC1A4 [PMID 11863375, 14530974].
GPT2 catalyses a step that precedes the step catalysed by GLUD1; GOT2 [PMID 4052435, 11863375, 17442055, 19360321, 21998747, 26902786 and 1 more]; SLC1A4 [PMID 11863375, 14530974].
OTC catalyses a step that precedes the step catalysed by SLC25A15 [PMID 6372096, 10369256, 11237854, 12538786, 12807890, 12948741 and 1 more].
SLC1A4 catalyses a step that precedes the step catalysed by GLS2; GPT2 [PMID 11824937, 11863375, 14502423, 14530974]; GPT [PMID 1931970, 11824937, 11863375, 14502423, 14530974].
SLC25A12 catalyses a step that precedes the step catalysed by GLUD1; GOT2 [PMID 754189, 1973834, 3346220, 4052435, 6930651, 10369257 and 11 more]; GPT, GPT2 [PMID 11863375, 14598172].
SLC25A15 catalyses a step that precedes the step catalysed by ASS1 [PMID 518841, 10369256, 12807890, 12948741, 17496144, 18263583 and 2 more]; OTC [PMID 6372096, 10369256, 11237854, 12538786, 12807890, 12948741 and 1 more].
water is consumed under control of CPS1, GLS2, GLUD1.
Each of ATP, ammonia, carbon dioxide is consumed under control of CPS1.
(N(omega)-L-arginino)succinic acid is consumed under control of ASL.
Each of L-ornithine, carbamoyl phosphate is consumed under control of OTC.
NAD(+) is consumed under control of GLUD1.
L-glutamic acid is consumed under control of GLUD1, GOT2, GPT, GPT2.
L-citrulline is consumed under control of ASS1.
L-arginine is consumed under control of ARG1.
L-alanine is consumed under control of GPT, GPT2 [PMID 11863375].
L-aspartic acid is consumed under control of ASS1, GOT2.
L-glutamine is consumed under control of GLS2.
oxaloacetic acid is consumed under control of GOT2.
2-oxoglutaric acid is consumed under control of GOT2, GPT, GPT2.
pyruvic acid is consumed under control of GPT, GPT2.
water is used to produce 2-oxoglutaric acid, ADP, L-glutamic acid, NADH, ammonia, carbamoyl phosphate, phosphoric acid.
Each of ATP, ammonia, carbon dioxide is used to produce ADP, carbamoyl phosphate, phosphoric acid.
(N(omega)-L-arginino)succinic acid is used to produce L-arginine, fumaric acid.
Each of L-ornithine, carbamoyl phosphate is used to produce L-citrulline.
NAD(+) is used to produce 2-oxoglutaric acid, NADH, ammonia.
L-glutamic acid is used to produce 2-oxoglutaric acid, L-alanine, L-aspartic acid, NADH, ammonia.
L-citrulline is used to produce (N(omega)-L-arginino)succinic acid, adenosine 5'-monophosphate.
L-arginine is used to produce L-ornithine, urea.
L-alanine is used to produce L-glutamic acid, pyruvic acid.
L-aspartic acid is used to produce (N(omega)-L-arginino)succinic acid, L-glutamic acid, adenosine 5'-monophosphate, oxaloacetic acid.
L-glutamine is used to produce L-glutamic acid, ammonia.
oxaloacetic acid is used to produce 2-oxoglutaric acid, L-aspartic acid.
2-oxoglutaric acid is used to produce L-glutamic acid, oxaloacetic acid, pyruvic acid.
pyruvic acid is used to produce 2-oxoglutaric acid, L-alanine.
ARG1 controls production of L-ornithine; urea [PMID 1008818, 2241902, 2515788, 7649538, 16141327].
ASL controls production of L-arginine, fumaric acid.
ASS1 controls production of (N(omega)-L-arginino)succinic acid, adenosine 5'-monophosphate.
CPS1 controls production of ADP, carbamoyl phosphate, phosphoric acid.
GLS2 controls production of L-glutamic acid; ammonia [PMID 17267261].
GLUD1 controls production of 2-oxoglutaric acid, NADH, ammonia.
GOT2 controls production of 2-oxoglutaric acid, L-aspartic acid, L-glutamic acid, oxaloacetic acid.
Each of GPT, GPT2 controls production of 2-oxoglutaric acid, L-glutamic acid, pyruvic acid; L-alanine [PMID 11863375].
OTC controls production of L-citrulline [PMID 6372096, 12538786].
water reacts with ATP, L-glutamic acid, L-glutamine, NAD(+), ammonia; carbon dioxide [PMID 7011879, 7574487, 7672338, 10677517, 10938543, 11101628 and 10 more].
ATP reacts with ammonia, carbon dioxide.
L-ornithine reacts with carbamoyl phosphate.
NAD(+) reacts with L-glutamic acid.
L-glutamic acid reacts with oxaloacetic acid, pyruvic acid.
ammonia reacts with carbon dioxide.
L-citrulline reacts with L-aspartic acid.
Each of L-alanine, L-aspartic acid reacts with 2-oxoglutaric acid.
SLC1A4 controls transport of the chemical L-alanine [PMID 14502423, 14530974].
SLC1A5 controls transport of the chemical L-glutamine [PMID 14530974].
SLC25A12 controls transport of the chemical L-aspartic acid, L-glutamic acid.
SLC25A15 controls transport of the chemical L-ornithine; L-citrulline [PMID 14598172].